Equation: all-trans-zeaxanthin + 2 AH2 + 2 O2 = all-trans-adonixanthin + 2 A + 3 H2O
Left side:
- all-trans-zeaxanthin [zeaxanthin]: CHEBI:27547; formula C40H56O2, charge 0; SMILES CC1=C(/C=C/C(C)=C/C=C/C(C)=C/C=C/C=C(C)/C=C/C=C(C)/C=C/C2=C(C)C[C@@H](O)CC2(C)C)C(C)(C)C[C@H](O)C1
- 2 x AH2 [hydrogen donor]: CHEBI:17499; formula H2R, charge 0; SMILES [H]*[H]
- 2 x O2 [dioxygen]: CHEBI:15379; formula O2, charge 0; SMILES O=O
Right side:
- all-trans-adonixanthin [adonixanthin]: CHEBI:80217; formula C40H54O3, charge 0; SMILES CC1=C(/C=C/C(C)=C/C=C/C(C)=C/C=C/C=C(C)/C=C/C=C(C)/C=C/C2=C(C)C(=O)[C@@H](O)CC2(C)C)C(C)(C)C[C@H](O)C1
- 2 x A [hydrogen acceptor]: CHEBI:13193; formula R, charge 0; SMILES *
- 3 x H2O [water]: CHEBI:15377; formula H2O, charge 0; SMILES O
Reaction SMILES (left to right): CC1=C(/C=C/C(C)=C/C=C/C(C)=C/C=C/C=C(C)/C=C/C=C(C)/C=C/C2=C(C)C[C@@H](O)CC2(C)C)C(C)(C)C[C@H](O)C1.[H]*[H].[H]*[H].O=O.O=O>>CC1=C(/C=C/C(C)=C/C=C/C(C)=C/C=C/C=C(C)/C=C/C=C(C)/C=C/C2=C(C)C(=O)[C@@H](O)CC2(C)C)C(C)(C)C[C@H](O)C1.*.*.[H]O[H].[H]O[H].[H]O[H]
Status: approved, chemically balanced.

Enzymes curated in Swiss-Prot (1 proteins, 1 organisms):
- Chlamydomonas reinhardtii (Chlamydomonas smithii): BKT (Q4VKB4; physiological direction left-to-right; experimental; PMID:21398427, PMID:22526507)

Literature: PMID:21398427, PMID:22526507

Enzyme classification: EC 1.14.99.64, zeaxanthin 4-ketolase
Cross-references: MetaCyc RXN-8189; KEGG R07571
Rhea entry RHEA:56768.
